MNXR194871: alpha-glucosidase

Reaction: alpha-D-glucose (MNXM1105027) + keto-D-fructose (MNXM1363863) = Maltulose (MNXM737828) + H2O (WATER)
Mass and charge balanced.
Compounds:
- alpha-D-glucose (MNXM1105027; chebi:17925), C6H12O6, charge 0, SMILES OC[C@H]1O[C@H](O)[C@H](O)[C@@H](O)[C@@H]1O
- keto-D-fructose (MNXM1363863; chebi:48095), C6H12O6, charge 0, SMILES O=C(CO)[C@@H](O)[C@H](O)[C@H](O)CO
- Maltulose (MNXM737828; keggC:C19633), C12H22O11, charge 0, SMILES O=C(CO)[C@@H](O)[C@H](O[C@H]1O[C@H](CO)[C@@H](O)[C@H](O)[C@H]1O)[C@H](O)CO
- H2O (WATER; mnx:WATER), H2O, charge 0, SMILES [H]O[H]
EC numbers: 3.2.1.20 (alpha-glucosidase)

The same reaction in each source database:
- SABIO-RK 15428: H2O + Maltulose = alpha-D-Glucose + D-Fructose
